Possible Homo sapiens genes, matched automatically to the figure's text: C1R, C1S, C4B

Caption: ADE in complement receptor-expressing cells: the virus-antibody complex activates the complement system first by interaction with C1q, followed by activation of C2a and C4b, and finally the production of the C3 convertase, which is the conversion point of all three complement pathways, viz., classical, lectin, and alternative complement activation pathways. The hydrolysis of the C3 produces C3b, interacts with the virus, and complements the receptor on the cell. Finally, the figure shows the lysis of the cell and enhanced disease pathology
Paper: A Review: Understanding Molecular Mechanisms of Antibody-Dependent Enhancement in Viral Infections. Jyoti Sawant, et al. Vaccines (Basel). 2023 Jul;11(7). PMC10384352, F2
Pathway figure: Review: Understanding Molecular Mechanisms of Antibody-Dependent Enhancement in Viral Infections
